Activation/Proliferation, T-cells leads to sensitisation, skin
Key event relationship 835, AOP-Wiki
Upstream event: Activation/Proliferation, T-cells
Downstream event: sensitisation, skin

Part of:
- Covalent Protein binding leading to Skin Sensitisation (AOP 40)

Description:
After recognition of a non-self peptide (i.e. foreign) presented by dendritic cells, T-cells are activated and form memory T-cell, which proliferate. If reactivated upon hapten presentation by skin dendritic cells, these memory T-cells will induce allergic contact dermatitis[1]).
This KER description is based only on the OECD document 2012 and needs updating.

Biological plausibility:
It is well known, recognised and experimentally proved that skin sensitisation is a T-cell mediated immune response[1].

Empirical evidence:
Using dinitrofluorobenzene and mice models, it was shown that cutaneous contact with reactive antigen induces KC/CXC chemokine ligand 1 production and neutrophil infiltration in an antigen, dose-dependent manner. The intensity of neutrophil infiltration into cutaneous antigen challenge sites, in turn, controls the number of antigen-primed T cells recruited into the site and the magnitude of immune response elicited[2].

References:
- ↑ 1.0 1.1 Vocanson M, Hennino A, Rozieres A, Poyet G, Nicolas JF. 2009. Effector and regulatory mechanisms in allergic contact dermatitis. Allergy 64: 1699-1714.
- ↑ Engeman T, Gorbachev AV, Kish DD, Fairchild RL. 2004. The intensity of neutrophil infiltration controls the number of antigen-primed CD8 T cells recruited into cutaneous antigen challenge sites. J. Leukocyte Biol. 76:941-949.